Automatic matches of the figure's words to Homo sapiens gene names (unchecked): PIK3R4, PIK3R6, AKT1, PIK3R5, AKT2, NFKB1, PIK3CG, AKT3, PIK3CA, PIK3R3, PIK3CD, PIK3CB

Caption: Through a MR/PI3K/Akt/NF-kB signaling pathway, aldosterone-induced galectin-3 expression enhanced fibrosis-related factor expression in fibroblasts.
Paper: Aldosterone Induced Galectin-3 Secretion In Vitro and In Vivo: From Cells to Humans. Yen-Hung Lin, et al. PLoS One. 2014;9(9):e95254. PMC4152338, Figure 9
Pathway figure: Aldosterone Induced Galectin-3 Secretion In Vitro and In Vivo: From Cells to Humans
